SynGO synapse annotation of RPS27
Organism: Homo sapiens
Type: Gene Ontology causal activity model
Rationale: Human PSD was isolated from neocortical biopsies of nine adults and subjected to mass-spectrometry analysis. Supplementary Table 12 lists 748 proteins that were detected in all three replicates ("consensus hPSD").. Experimental description: "Biopsies of adults"

Annotated activities:
1. activity of RPS27 [cell fractionation, mass spectrometry: PMID 21170055]
   occurs in: postsynaptic density (part of neocortex) [PMID 21170055]

Gene products: RPS27